Increased, circulating estrogen levels leads to Plasma estradiol, increased
Key event relationship 3437, AOP-Wiki
Upstream event: Increased, circulating estrogen levels
Downstream event: Plasma estradiol, increased

Part of:
- Aromatase induction leading to estrogen receptor alpha activation via increased estradiol (AOP 561)